MNXR134948: 12-methyl-tetra-decanoyl-ACP:[acyl-carrier-protein] transferase

Reaction: fa4coa + ACP = 12-methyl-tetra-decanoyl-ACP + CoA
Not balanced or not checked.
EC numbers: 2.3.1.0

The same reaction in each source database:
- ModelSEED rxn05451 (12-methyl-tetra-decanoyl-ACP:[acyl-carrier-protein] transferase): CoA + 2 H+ + 12-methyl-tetra-decanoyl-ACP = fa4coa + ACP
